ACOT12 (Homo sapiens): relations recorded in Comparative Toxicogenomics Database

ACOT12 is affected by 2,3,7,8-tetrachlorodibenzodioxine [PMID 18796159, 19770486, 21215274, 21724226, 22298810, 26159488]; GW 4064 [PMID 30611723]; GW 7647 [PMID 30611723]; N-Nitrosopyrrolidine [PMID 32234424]; O-methyleugenol [PMID 32234424]; aflatoxin B1 [PMID 27153756, 32234424]; benzo[a]pyrene [PMID 20106945, 32234424]; cyclosporin A [PMID 19770486, 20106945, 27989131]; farnesol [PMID 30611723]; oleic acid [PMID 30611723]; paracetamol [PMID 29067470]; sodium arsenite [PMID 29301061]; valproic acid [PMID 28001369, 29154799].